Curated chemical-gene interactions, Comparative Toxicogenomics Database
Organism: Mus musculus

Effects on cell and tissue processes:
- the compound inhibits the reaction [dimethylglycine inhibits the reaction [Toluene affects chemical synaptic transmission, postsynaptic]], in CA1 Region, Hippocampal (PMID 33086094)
- the compound inhibits the reaction [dimethylglycine inhibits the reaction [Toluene results in decreased long-term synaptic potentiation]], in CA1 Region, Hippocampal (PMID 33086094)

Compound: 7-chlorokynurenic acid (MeSH C057013)
